Caption: Summary on Scenedesmus-induced metabolic effects and its potential role in modulating metabolic system. Variety of components in Scenedesmus exert different functions in the body, which contribute to the metabolic changes after Scenedesmus feeding. Overall, Scenedesmus feeding targets multiple metabolic system, including urea cycle, purine metabolism, methionine metabolism, nuclear receptor PPARα metabolic pathway, redox balance, and microbial metabolism. Metabolic effects only induced by 5% are presented in red color, whereas 20% are in green color. Blue color indicate the metabolic effects induced by both 5% and 20% feeding. (AA, amino acid; Met, methionine; Hcy, homocysteine; Cys, cysteine; Tau, taurine; SAM, s-adenosylmethionine; SAH, s-adenosylhomocysteine; DMG, dimethylglycine; Asp, aspartic acid; ADP, adenosine diphosphate; ATP, adenosine triphosphate).
Paper: Metabolomic Evaluation of Scenedesmus sp. as a Feed Ingredient Revealed Dose-Dependent Effects on Redox Balance, Intermediary and Microbial Metabolism in a Mouse Model. Yiwei Ma, et al. Nutrients. 2019 Sep;11(9):1971. PMC6770930, F9
Pathway figure: Summary on Scenedesmus-induced metabolic effects and its potential role in modulating metabolic system
